Organism: Burkholderia cenocepacia (strain ATCC BAA-245 / DSM 16553 / LMG 16656 / NCTC 13227 / J2315 / CF5610) (Burkholderia cepacia (strain J2315))

Member: Enoyl-[acyl-carrier-protein] reductase [NADH], gene fabV (BceJ2315_60880), UniProt B4EKD5, EC 1.3.1.9
  a 2,3-saturated acyl-[ACP] + NAD(+) = a (2E)-enoyl-[ACP] + NADH + H(+) [RHEA:10240]
  Evidence for the pathway: by sequence model

Pathway: fatty acid biosynthesis (lipid metabolism) in Burkholderia cenocepacia (strain ATCC BAA-245 / DSM 16553 / LMG 16656 / NCTC 13227 / J2315 / CF5610) (Burkholderia cepacia (strain J2315)).
